Curated chemical-gene interactions, Comparative Toxicogenomics Database (part 3 of 5)
Organism: Mus musculus

- sodium bisulfite inhibits the reaction [the compound results in increased expression of TNF mRNA] (PMID 25086357)
- PK 11195 inhibits the reaction [the compound affects the localization of TRP53 protein] (PMID 23899557)
- TRP53 affects the reaction [the compound affects the expression of TTLL10 mRNA] (PMID 21893155)
- TRP53 affects the reaction [the compound affects the expression of TTLL11 mRNA] (PMID 21893155)
- TRP53 affects the reaction [the compound affects the expression of TTLL12 mRNA] (PMID 21893155)
- TRP53 affects the reaction [the compound affects the expression of TTLL1 mRNA] (PMID 21893155)
- TRP53 affects the reaction [the compound affects the expression of TTLL3 mRNA] (PMID 21893155)
- TRP53 affects the reaction [the compound affects the expression of TTLL4 mRNA] (PMID 21893155)
- TRP53 affects the reaction [the compound affects the expression of TTL mRNA] (PMID 21893155)
- TRP53 affects the reaction [the compound affects the expression of TUBA1A mRNA] (PMID 21893155)
- TRP53 affects the reaction [the compound affects the expression of TUBA1B mRNA] (PMID 21893155)
- TRP53 affects the reaction [the compound affects the expression of TUBA1C mRNA] (PMID 21893155)
- TRP53 affects the reaction [the compound affects the expression of TUBA3A mRNA] (PMID 21893155)
- TRP53 affects the reaction [the compound affects the expression of TUBA4A mRNA] (PMID 21893155)
- TRP53 affects the reaction [the compound affects the expression of TUBA8 mRNA] (PMID 21893155)
- TRP53 affects the reaction [the compound affects the expression of TUBB2A mRNA] (PMID 21893155)
- TRP53 affects the reaction [the compound affects the expression of TUBB2B mRNA] (PMID 21893155)
- TRP53 affects the reaction [the compound affects the expression of TUBB3 mRNA] (PMID 21893155)
- TRP53 affects the reaction [the compound affects the expression of TUBB4A mRNA] (PMID 21893155)
- TRP53 affects the reaction [the compound affects the expression of TUBB4B mRNA] (PMID 21893155)
- TRP53 affects the reaction [the compound affects the expression of TUBB5 mRNA] (PMID 21893155)
- TRP53 affects the reaction [the compound affects the expression of TUBB6 mRNA] (PMID 21893155)
- TRP53 affects the reaction [the compound affects the expression of TUBD1 mRNA] (PMID 21893155)
- TRP53 affects the reaction [the compound affects the expression of TUBG1 mRNA] (PMID 21893155)
- TRP53 affects the reaction [the compound affects the expression of TUBG2 mRNA] (PMID 21893155)
- TRP53 affects the reaction [the compound affects the expression of TUBGCP2 mRNA] (PMID 21893155)
- TRP53 affects the reaction [the compound affects the expression of TUBGCP3 mRNA] (PMID 21893155)
- TRP53 affects the reaction [the compound affects the expression of TUBGCP5 mRNA] (PMID 21893155)
- TRP53 protein results in increased susceptibility to the compound (PMID 26031332)
- Luteolin promotes the reaction [the compound results in increased expression of TXN1 mRNA] (PMID 30207190)
- Metformin inhibits the reaction [the compound results in increased expression of XBP1 mRNA] (PMID 32189544)

Effects on cell and tissue processes:
- oleuropein inhibits the reaction [the compound affects adult walking behavior] (PMID 36774383)
- the compound affects adult walking behavior (PMID 36774383)
- [Antimycin A co-treated with the compound] results in decreased aerobic electron transport chain, in Adipose Tissue, White (PMID 29910772)
- [Antimycin A co-treated with the compound] results in decreased aerobic respiration, in Cartilage, Articular, Chondrocytes, Cells, Cultured (PMID 26108578)
- [antimycin co-treated with the compound] results in decreased aerobic respiration, in RAW 264.7 Cells (PMID 26358042)
- [antimycin co-treated with the compound] results in decreased aerobic respiration, in Macrophages, Cells, Cultured (PMID 26358042)
- Paraquat inhibits the reaction [[Antimycin A co-treated with the compound] results in decreased aerobic respiration], in Cartilage, Articular, Chondrocytes, Cells, Cultured (PMID 26108578)
- Resveratrol promotes the reaction [[the compound co-treated with Antimycin A] results in decreased aerobic respiration], in Intestinal Mucosa, Cell Line (PMID 26187750)
- [the compound co-treated with Antimycin A] results in decreased aerobic respiration, in Intestinal Mucosa, Cell Line (PMID 26187750)
- the compound results in decreased aerobic respiration, in Myoblasts, Cell Line (PMID 25827955)
- SOD2 protein inhibits the reaction [[Antimycin A co-treated with the compound] results in decreased aerobic respiration], in Cartilage, Articular, Chondrocytes, Cells, Cultured (PMID 26108578)
- sodium boranocarbonate promotes the reaction [[the compound co-treated with Antimycin A] results in decreased aerobic respiration], in Intestinal Mucosa, Cell Line (PMID 26187750)
- (11R,13S,17S)-11-(1,3-benzodioxol-5-yl)-17-hydroxy-13-methyl-17-prop-1-ynyl-1,2,6,7,8,11,12,14,15,16-decahydrocyclopenta(a)phenanthren-3-one inhibits the reaction [the compound results in increased apoptotic chromosome condensation], in Pars Compacta, Dopaminergic Neurons (PMID 38960072)
- the compound results in increased apoptotic chromosome condensation, in Dopaminergic Neurons, Cell Line (PMID 27510327)
- the compound results in increased apoptotic chromosome condensation, in Pars Compacta, Dopaminergic Neurons (PMID 38960072)
- CASP2 protein affects the reaction [the compound results in increased apoptotic process], in Brain, Neurons, Cells, Cultured (PMID 21216964)
- kaempferol inhibits the reaction [the compound results in increased apoptotic process], in Embryo, Mammalian, Cerebral Cortex, Neurons, Cells, Cultured (PMID 20594614)
- MAPK10 mutant form inhibits the reaction [the compound results in increased apoptotic process], in Mesencephalon, Dopaminergic Neurons, Cells, Cultured (PMID 25496994)
- the compound inhibits the reaction [[lipopolysaccharide, E coli O55-B5 co-treated with Galactosamine] results in increased apoptotic process], in Liver (PMID 24830863)
- the compound results in increased apoptotic process, in Neurons, Cell Line, Tumor (PMID 19857556)
- the compound results in increased apoptotic process, in Myeloid Cells, Cell Line (PMID 8891335)
- the compound results in increased apoptotic process, in Mesencephalon, Dopaminergic Neurons, Cells, Cultured (PMID 25496994)
- the compound results in increased apoptotic process, in Brain, Neurons, Cells, Cultured (PMID 21216964)
- the compound results in increased apoptotic process, in Embryo, Mammalian, Cerebral Cortex, Neurons, Cells, Cultured (PMID 20594614)
- SNCAIP protein inhibits the reaction [the compound results in increased apoptotic process], in Neurons, Cell Line, Tumor (PMID 19857556)
- Quercetin inhibits the reaction [the compound results in increased astrocyte activation], in Substantia Nigra (PMID 35822592)
- Quercetin inhibits the reaction [the compound results in increased astrocyte activation], in Hippocampus (PMID 35822592)
- the compound results in increased astrocyte activation, in Substantia Nigra (PMID 35822592)
- the compound results in increased astrocyte activation, in Hippocampus (PMID 35822592)
- (11R,13S,17S)-11-(1,3-benzodioxol-5-yl)-17-hydroxy-13-methyl-17-prop-1-ynyl-1,2,6,7,8,11,12,14,15,16-decahydrocyclopenta(a)phenanthren-3-one affects the reaction [the compound affects astrocyte projection], in Substantia Nigra, Astrocytes (PMID 38960072)
- (11R,13S,17S)-11-(1,3-benzodioxol-5-yl)-17-hydroxy-13-methyl-17-prop-1-ynyl-1,2,6,7,8,11,12,14,15,16-decahydrocyclopenta(a)phenanthren-3-one affects the reaction [the compound affects astrocyte projection], in Corpus Striatum, Astrocytes (PMID 38960072)
- the compound affects astrocyte projection, in Substantia Nigra, Astrocytes (PMID 38960072)
- the compound affects astrocyte projection, in Corpus Striatum, Astrocytes (PMID 38960072)
- the compound inhibits the reaction [[PDGFB protein binds to PDGFB protein] which results in increased ATP biosynthetic process], in Aorta, Myocytes, Smooth Muscle, Cell Line, Transformed (PMID 30857887)
- the compound results in decreased ATP biosynthetic process, in NIH 3T3 Cells (PMID 19923925)
- carbidopa, levodopa drug combination inhibits the reaction [[the compound affects ATP metabolic process] which results in decreased abundance of Adenosine Triphosphate], in Brain (PMID 31820278)
- [Curcumin co-treated with Niacin co-treated with ZM 241385] inhibits the reaction [[the compound affects ATP metabolic process] which results in decreased abundance of Adenosine Triphosphate], in Brain (PMID 31820278)
- Curcumin inhibits the reaction [[the compound affects ATP metabolic process] which results in decreased abundance of Adenosine Triphosphate], in Brain (PMID 31820278)
- Niacin inhibits the reaction [[the compound affects ATP metabolic process] which results in decreased abundance of Adenosine Triphosphate], in Brain (PMID 31820278)
- the compound affects ATP metabolic process, in Brain (PMID 31820278)
- [the compound affects ATP metabolic process] which results in decreased abundance of Adenosine Triphosphate, in Brain (PMID 31820278)
- [the compound co-treated with IL4 protein] affects ATP metabolic process, in Neuroglia (PMID 32606391)
- [[the compound co-treated with IL4 protein] affects ATP metabolic process] which results in decreased abundance of Adenosine Triphosphate, in Neuroglia (PMID 32606391)
- the compound results in decreased ATP metabolic process, in Liver, Hepatocytes, Cells, Cultured (PMID 31974165)
- [the compound results in decreased ATP metabolic process] which results in decreased chemical synthesis of Adenosine Triphosphate, in Liver, Hepatocytes, Cells, Cultured (PMID 31974165)
- ZM 241385 inhibits the reaction [[the compound affects ATP metabolic process] which results in decreased abundance of Adenosine Triphosphate], in Brain (PMID 31820278)
- Acetylcysteine inhibits the reaction [[CASP2 protein affects the susceptibility to the compound] which results in increased autophagy], in Brain, Neurons, Cells, Cultured (PMID 21216964)
- [CASP2 protein affects the susceptibility to the compound] which results in increased autophagy, in Brain, Neurons, Cells, Cultured (PMID 21216964)
- the compound results in increased autophagy, in Retinal Pigment Epithelium, Cell Line, Transformed (PMID 26847702)
- Wortmannin inhibits the reaction [the compound results in increased autophagy], in Retinal Pigment Epithelium, Cell Line, Transformed (PMID 26847702)
- the compound results in decreased axon extension, in Corpus Striatum, Dopaminergic Neurons (PMID 38960072)
- [SARM1 protein affects the susceptibility to the compound] which affects axon regeneration, in Optic Nerve, Axons (PMID 35163535)
- [the compound co-treated with Particulate Matter] affects behavior (PMID 33823232)
- Sirolimus inhibits the reaction [[the compound co-treated with Particulate Matter] affects behavior] (PMID 33823232)
- oleuropein inhibits the reaction [[the compound affects calcium ion homeostasis] which results in increased abundance of Calcium], in Mesencephalon (PMID 36774383)
- the compound affects calcium ion homeostasis, in Mesencephalon (PMID 36774383)
- [the compound affects calcium ion homeostasis] which results in increased abundance of Calcium, in Mesencephalon (PMID 36774383)
- the compound inhibits the reaction [Glucose results in increased calcium ion transmembrane transport via high voltage-gated calcium channel], in Insulin-Secreting Cells, Cells, Cultured (PMID 30859212)
- the compound results in decreased carnitine transmembrane transport, in Muscle, Skeletal, Myoblasts, Cell Line (PMID 28298333)
- [the compound results in decreased carnitine transmembrane transport] which results in decreased uptake of Carnitine, in Muscle, Skeletal, Myoblasts, Cell Line (PMID 28298333)
- 3-methyladenine inhibits the reaction [CASP2 protein affects the reaction [the compound results in increased cell death]], in Brain, Neurons, Cells, Cultured (PMID 21216964)
- acetyl-aspartyl-glutamyl-valyl-aspartal inhibits the reaction [the compound promotes the reaction [Wortmannin results in increased cell death]], in Retinal Pigment Epithelium, Cell Line, Transformed (PMID 26847702)
- Acetylcysteine inhibits the reaction [the compound results in increased cell death], in Brain, Neurons, Cells, Cultured (PMID 21216964)
- [AGT protein co-treated with the compound] results in increased cell death, in Brain, Cell Line, Tumor (PMID 25446015)
- bafilomycin A1 inhibits the reaction [CASP2 protein affects the reaction [the compound results in increased cell death]], in Brain, Neurons, Cells, Cultured (PMID 21216964)
- [BECN1 protein affects the susceptibility to the compound] which affects cell death, in Retinal Pigment Epithelium, Cell Line, Transformed (PMID 26847702)
- benzyloxycarbonyl-valyl-alanyl-aspartic acid analog inhibits the reaction [the compound promotes the reaction [Wortmannin results in increased cell death]], in Retinal Pigment Epithelium, Cell Line, Transformed (PMID 26847702)
- CASP2 protein affects the reaction [the compound results in increased cell death], in Brain, Neurons, Cells, Cultured (PMID 21216964)
- CASP2 protein affects the reaction [the compound results in increased cell death], in Embryo, Mammalian, Fibroblasts (PMID 21216964)
- CGP 42112A inhibits the reaction [[AGT protein co-treated with the compound] results in increased cell death], in Brain, Cell Line, Tumor (PMID 25446015)
- N-(1,3-benzodioxol-5-ylmethyl)-2,6-dichlorobenzamide inhibits the reaction [the compound results in increased cell death], in Substantia Nigra, Dopaminergic Neurons (PMID 25263579)
- [NFE2L2 protein affects the susceptibility to the compound] which affects cell death, in Ependymoglial Cells, Cells, Cultured (PMID 36400285)
- [PARK7 mutant form results in increased susceptibility to the compound] which results in increased cell death, in Astrocytes, Cells, Cultured (PMID 21219333)
- PARK7 protein affects the reaction [the compound results in increased cell death], in Astrocytes, Cells, Cultured (PMID 21219333)
- PD 123319 inhibits the reaction [CGP 42112A inhibits the reaction [[AGT protein co-treated with the compound] results in increased cell death]], in Brain, Cell Line, Tumor (PMID 25446015)
- the compound promotes the reaction [Chloroquine results in increased cell death], in Retinal Pigment Epithelium, Cell Line, Transformed (PMID 26847702)
- the compound promotes the reaction [cupric oxide analog results in increased cell death], in Macrophages, Cell Line (PMID 23882024)
- the compound promotes the reaction [Glucose deficiency results in increased cell death], in NIH 3T3 Cells (PMID 19923925)
- the compound promotes the reaction [Wortmannin results in increased cell death], in Retinal Pigment Epithelium, Cell Line, Transformed (PMID 26847702)
- the compound results in increased cell death, in Mesencephalon, Cells, Cultured (PMID 16580092)
- the compound results in increased cell death, in Substantia Nigra, Dopaminergic Neurons (PMID 25263579)
- the compound results in increased cell death, in Brain, Cell Line, Tumor (PMID 25446015)
- the compound results in increased cell death, in Dopaminergic Neurons (PMID 22041943)
- the compound results in increased cell death, in Brain, Neurons, Cells, Cultured (PMID 21216964, 27133439)
- the compound results in increased cell death, in Astrocytes, Cells, Cultured (PMID 21219333)
- the compound results in increased cell death, in Embryo, Mammalian, Fibroblasts (PMID 21216964)
- the compound results in increased cell death, in Retinal Ganglion Cells (PMID 35163535)
- SARM1 protein affects the reaction [the compound results in increased cell death], in Retinal Ganglion Cells (PMID 35163535)
- UCP0054278 inhibits the reaction [the compound results in increased cell death], in Dopaminergic Neurons (PMID 22041943)
- PTPN1 protein affects the reaction [the compound results in decreased cell growth], in Embryo, Mammalian, Cerebral Cortex, Neurons, Cells, Cultured (PMID 28359145)
- the compound results in decreased cell growth, in Embryo, Mammalian, Cerebral Cortex, Neurons, Cells, Cultured (PMID 28359145)
- PRKN protein inhibits the reaction [the compound results in decreased cell population proliferation], in Embryonic Structures, Neurons, Cells, Cultured (PMID 22872702)
- the compound inhibits the reaction [[PDGFB protein binds to PDGFB protein] which results in increased cell population proliferation], in Aorta, Myocytes, Smooth Muscle, Cell Line, Transformed (PMID 30857887)
- the compound results in decreased cell population proliferation, in Embryonic Structures, Neurons, Cells, Cultured (PMID 22872702)
- Chlorogenic Acid inhibits the reaction [the compound results in decreased cell redox homeostasis], in Brain (PMID 36048341)
- the compound affects cell redox homeostasis, in Neural Stem Cells (PMID 35919817)
- the compound inhibits the reaction [beta-lapachone affects cell redox homeostasis], in Skin, Cell Line, Tumor (PMID 25448047)
- the compound results in decreased cell redox homeostasis, in Brain (PMID 36048341)
- Resveratrol inhibits the reaction [[the compound affects cellular iron ion homeostasis] which results in increased abundance of Iron], in Microglia, Cell Line, Transformed (PMID 34391968)
- Resveratrol inhibits the reaction [[[the compound affects cellular iron ion homeostasis] which results in increased abundance of Iron] which results in increased ferroptosis], in Microglia, Cell Line, Transformed (PMID 34391968)
- the compound affects cellular iron ion homeostasis, in Microglia, Cell Line, Transformed (PMID 34391968)
- [the compound affects cellular iron ion homeostasis] which results in increased abundance of Iron, in Microglia, Cell Line, Transformed (PMID 34391968)
- [[the compound affects cellular iron ion homeostasis] which results in increased abundance of Iron] which results in increased ferroptosis, in Microglia, Cell Line, Transformed (PMID 34391968)
- [AGT protein co-treated with the compound] results in decreased cellular metabolic process, in Brain, Cell Line, Tumor (PMID 25446015)
- Bilirubin inhibits the reaction [[the compound co-treated with Cannabidiol] results in decreased cellular metabolic process], in Neurons, Cell Line, Tumor (PMID 32033040)
- CGP 42112A inhibits the reaction [[AGT protein co-treated with the compound] results in decreased cellular metabolic process], in Brain, Cell Line, Tumor (PMID 25446015)
- NFE2L2 protein affects the reaction [the compound results in decreased cellular metabolic process], in Ependymoglial Cells, Cells, Cultured (PMID 36400285)
- PANK1 mRNA alternative form affects the reaction [the compound results in decreased cellular metabolic process], in Dopaminergic Neurons, Cell Line, Transformed (PMID 35589691)
- PD 123319 inhibits the reaction [CGP 42112A inhibits the reaction [[AGT protein co-treated with the compound] results in decreased cellular metabolic process]], in Brain, Cell Line, Tumor (PMID 25446015)
- Resveratrol inhibits the reaction [the compound results in decreased cellular metabolic process], in Microglia, Cell Line, Transformed (PMID 34391968)
- [the compound co-treated with Cannabidiol] results in decreased cellular metabolic process, in Neurons, Cell Line, Tumor (PMID 32033040)
- [the compound co-treated with Dronabinol] results in decreased cellular metabolic process, in Neurons, Cell Line, Tumor (PMID 32033040)
- [the compound co-treated with IL4 protein] results in decreased cellular metabolic process, in Neuroglia (PMID 32606391)
- the compound results in decreased cellular metabolic process, in Brain, Cell Line, Tumor (PMID 25446015)
- the compound results in decreased cellular metabolic process, in Microglia, Cell Line, Transformed (PMID 34391968)
- the compound results in decreased cellular metabolic process, in Dopaminergic Neurons, Cell Line, Transformed (PMID 35589691)
- the compound results in decreased cellular metabolic process, in Ependymoglial Cells, Cells, Cultured (PMID 36400285)
- the compound results in increased cellular metabolic process, in Microglia (PMID 32606391)
- the compound affects cellular nitrogen compound metabolic process, in Neural Stem Cells, Cell Line, Tumor (PMID 25428620)
- [the compound affects cellular nitrogen compound metabolic process] which results in increased abundance of Nitrites, in Neural Stem Cells, Cell Line, Tumor (PMID 25428620)
- Carbonyl Cyanide p-Trifluoromethoxyphenylhydrazone inhibits the reaction [the compound results in decreased cellular respiration], in Astrocytes, Cells, Cultured (PMID 21907265)
- the compound affects cellular respiration, in Mesencephalon, Cells, Cultured (PMID 16580092)
- the compound affects cellular respiration, in Fibroblasts, Cell Line, Tumor, Mitochondria (PMID 23000518)
- [the compound co-treated with Antimycin A] inhibits the reaction [Carbonyl Cyanide p-Trifluoromethoxyphenylhydrazone affects the reaction [Oligomycins inhibits the reaction [[Veratridine co-treated with Lactic Acid] results in increased cellular respiration]]], in Brain, Synaptosomes, Mitochondria (PMID 27545309)
- [the compound co-treated with Antimycin A] inhibits the reaction [Carbonyl Cyanide p-Trifluoromethoxyphenylhydrazone inhibits the reaction [Oligomycins inhibits the reaction [[Veratridine co-treated with Glucose] results in increased cellular respiration]]], in Brain, Synaptosomes, Mitochondria (PMID 27545309)
- [the compound co-treated with Antimycin A] inhibits the reaction [Carbonyl Cyanide p-Trifluoromethoxyphenylhydrazone inhibits the reaction [Oligomycins inhibits the reaction [[Veratridine co-treated with Pyruvic Acid] results in increased cellular respiration]]], in Brain, Synaptosomes, Mitochondria (PMID 27545309)
- [the compound co-treated with Antimycin A] inhibits the reaction [Carbonyl Cyanide p-Trifluoromethoxyphenylhydrazone inhibits the reaction [Oligomycins inhibits the reaction [Veratridine results in increased cellular respiration]]], in Brain, Synaptosomes, Mitochondria (PMID 27545309)
- the compound results in decreased cellular respiration, in Astrocytes, Cells, Cultured (PMID 21907265)
- the compound results in decreased cellular respiration, in NIH 3T3 Cells, Mitochondria (PMID 19923925)
- carbidopa, levodopa drug combination inhibits the reaction [the compound results in increased cellular response to DNA damage stimulus], in Brain (PMID 31820278)
- [Curcumin co-treated with Niacin co-treated with ZM 241385] inhibits the reaction [the compound results in increased cellular response to DNA damage stimulus], in Brain (PMID 31820278)
- Curcumin inhibits the reaction [the compound results in increased cellular response to DNA damage stimulus], in Brain (PMID 31820278)
- Niacin inhibits the reaction [the compound results in increased cellular response to DNA damage stimulus], in Brain (PMID 31820278)
- the compound results in increased cellular response to DNA damage stimulus, in Brain (PMID 25481089, 31820278)
- the compound results in increased cellular response to DNA damage stimulus, in Mitochondria (PMID 28286206)
- ZM 241385 inhibits the reaction [the compound results in increased cellular response to DNA damage stimulus], in Brain (PMID 31820278)
- angiotensin I (1-7) inhibits the reaction [the compound results in increased cellular response to rotenone], in Brain, Neurons, Cell Line (PMID 29665408)
- the compound results in increased cellular response to rotenone, in Astrocytes, Cells, Cultured (PMID 21907265)
- the compound results in increased cellular response to rotenone, in Microglia, Cell Line (PMID 23593274)
- the compound results in increased cellular response to rotenone, in Brain, Neurons, Cell Line (PMID 29665408)
- the compound inhibits the reaction [Acetaminophen results in decreased creatinine metabolic process], in Serum (PMID 30099449)
- the compound inhibits the reaction [[Acetaminophen results in decreased creatinine metabolic process] which results in increased abundance of Creatinine], in Serum (PMID 30099449)
- oleuropein inhibits the reaction [the compound results in decreased cytochrome-c oxidase activity], in Mesencephalon, Mitochondria (PMID 36774383)
- the compound results in decreased cytochrome-c oxidase activity, in Mesencephalon, Mitochondria (PMID 36774383)
- NFE2L2 protein affects the reaction [the compound results in increased detection of oxidative stress], in Ependymoglial Cells, Cells, Cultured (PMID 36400285)
- Resveratrol inhibits the reaction [[the compound results in increased detection of oxidative stress] which results in decreased abundance of Glutathione], in Microglia, Cell Line, Transformed (PMID 34391968)
- Resveratrol inhibits the reaction [[the compound results in increased detection of oxidative stress] which results in increased abundance of Malondialdehyde], in Microglia, Cell Line, Transformed (PMID 34391968)
- Resveratrol inhibits the reaction [[the compound results in increased detection of oxidative stress] which results in increased abundance of Reactive Oxygen Species], in Microglia, Cell Line, Transformed (PMID 34391968)
- the compound results in increased detection of oxidative stress, in Ependymoglial Cells, Cells, Cultured (PMID 36400285)
- the compound results in increased detection of oxidative stress, in Microglia, Cell Line, Transformed (PMID 34391968)
- [the compound results in increased detection of oxidative stress] which results in decreased abundance of Glutathione, in Microglia, Cell Line, Transformed (PMID 34391968)
- [the compound results in increased detection of oxidative stress] which results in increased abundance of Malondialdehyde, in Microglia, Cell Line, Transformed (PMID 34391968)
- [the compound results in increased detection of oxidative stress] which results in increased abundance of Reactive Oxygen Species, in Microglia, Cell Line, Transformed (PMID 34391968)
- [the compound results in increased DNA methylation] which results in decreased DNA-binding transcription activator activity, in Neural Stem Cells (PMID 35919817)
- the compound affects DNA methylation, in Neural Stem Cells (PMID 35919817)
- the compound results in increased DNA methylation, in Neural Stem Cells (PMID 35919817)
- the compound affects DNA methylation on cytosine within a CG sequence, in Liver (PMID 32937126)
- MitoTEMPO inhibits the reaction [the compound promotes the reaction [3-(2'-deoxy-beta-D-erythro-pentofuranosyl)pyrimido(1,2-alpha)purin-10(3H)-one results in increased DNA modification]], in RAW 264.7 Cells, Mitochondria, Chromosomes (PMID 29438559)
- the compound promotes the reaction [3-(2'-deoxy-beta-D-erythro-pentofuranosyl)pyrimido(1,2-alpha)purin-10(3H)-one results in increased DNA modification], in RAW 264.7 Cells, Mitochondria, Chromosomes (PMID 29438559)
- the compound results in increased DNA modification, in Retinal Ganglion Cells (PMID 36400285)
- [the compound results in increased DNA modification] which results in increased abundance of 8-Hydroxy-2'-Deoxyguanosine, in Retinal Ganglion Cells (PMID 36400285)
- the compound results in decreased dopamine biosynthetic process, in Brain (PMID 25481089)
- baicalein inhibits the reaction [the compound results in decreased dopamine metabolic process], in Corpus Striatum (PMID 27425033)
- baicalein inhibits the reaction [[the compound results in decreased dopamine metabolic process] which results in decreased abundance of 3,4-Dihydroxyphenylacetic Acid], in Corpus Striatum (PMID 27425033)
- baicalein inhibits the reaction [[the compound results in decreased dopamine metabolic process] which results in decreased abundance of Dopamine], in Corpus Striatum (PMID 27425033)
- baicalein inhibits the reaction [[the compound results in decreased dopamine metabolic process] which results in decreased abundance of Homovanillic Acid], in Corpus Striatum (PMID 27425033)
- carbidopa, levodopa drug combination inhibits the reaction [[the compound affects dopamine metabolic process] which results in decreased abundance of Dopamine], in Brain (PMID 31820278)
- [Curcumin co-treated with Niacin co-treated with ZM 241385] inhibits the reaction [[the compound affects dopamine metabolic process] which results in decreased abundance of Dopamine], in Brain (PMID 31820278)
- Curcumin inhibits the reaction [[the compound affects dopamine metabolic process] which results in decreased abundance of Dopamine], in Brain (PMID 31820278)
- Niacin inhibits the reaction [[the compound affects dopamine metabolic process] which results in decreased abundance of Dopamine], in Brain (PMID 31820278)
- the compound affects dopamine metabolic process, in Brain (PMID 31820278)
- [the compound affects dopamine metabolic process] which results in decreased abundance of Dopamine, in Brain (PMID 31820278)
- the compound results in decreased dopamine metabolic process, in Corpus Striatum (PMID 27425033)
- [the compound results in decreased dopamine metabolic process] which results in decreased abundance of 3,4-Dihydroxyphenylacetic Acid, in Corpus Striatum (PMID 27425033)
- [the compound results in decreased dopamine metabolic process] which results in decreased abundance of Dopamine, in Corpus Striatum (PMID 27425033)
- [the compound results in decreased dopamine metabolic process] which results in decreased abundance of Homovanillic Acid, in Corpus Striatum (PMID 27425033)
- ZM 241385 inhibits the reaction [[the compound affects dopamine metabolic process] which results in decreased abundance of Dopamine], in Brain (PMID 31820278)
- exoenzyme C3, Clostridium botulinum inhibits the reaction [[the compound affects dopamine uptake] which results in decreased uptake of Dopamine], in Embryo, Mammalian, Mesencephalon, Cells, Cultured (PMID 30769001)
- the compound affects dopamine uptake, in Embryo, Mammalian, Mesencephalon, Cells, Cultured (PMID 30769001)
- [the compound affects dopamine uptake] which results in decreased uptake of Dopamine, in Embryo, Mammalian, Mesencephalon, Cells, Cultured (PMID 30769001)

Compound: Rotenone (MeSH D012402)
